streptomycin biosynthesis (MetaCyc pathway; reactions matched in BKMS-react)

- phosphoglucosamine mutase (EC 5.4.2.10) [Escherichia coli K-12 glmM; Bacillus subtilis subsp. subtilis str. 168 glmM]; phosphoglucomutase (alpha-D-glucose-1,6-bisphosphate-dependent) (EC 5.4.2.2) [Homo sapiens PGM1, PGM2; Mus musculus Pgm1, Pgm2; Saccharomyces cerevisiae S288C PGM1, PGM2; Escherichia coli K-12 pgm; Arabidopsis thaliana At1g23190, At1g70730, PGMP; Bacillus subtilis subsp. subtilis str. 168 pgcA]; phosphoacetylglucosamine mutase (EC 5.4.2.3) [Homo sapiens PGM3; Mus musculus Pgm3; Saccharomyces cerevisiae S288C PCM1; Arabidopsis thaliana DRT101]; phosphoglucomutase (glucose-cofactor) (EC 5.4.2.5); phosphomannomutase (EC 5.4.2.8) [Homo sapiens PMM1, PMM2; Mus musculus Pmm1, Pmm2; Saccharomyces cerevisiae S288C SEC53; Escherichia coli K-12 manB; Arabidopsis thaliana PMM]: alpha-D-glucose 1-phosphate = D-glucose 6-phosphate
   note: natural substrates
   ids: KEGG R08639; MetaCyc PHOSPHOGLUCMUT-RXN,RXN-16999; SABIO-RK 12817,7674; BRENDA BR18,BS1162
- glucose-1-phosphate thymidylyltransferase (EC 2.7.7.24) [Escherichia coli K-12 rfbA, rffH; Bacillus subtilis subsp. subtilis str. 168 rmlA]; glucose-1-phosphate cytidylyltransferase (EC 2.7.7.33) [Bacillus subtilis subsp. subtilis str. 168 yfnH]; UTP-glucose-1-phosphate uridylyltransferase (EC 2.7.7.9) [Homo sapiens UGP2; Mus musculus Ugp2; Saccharomyces cerevisiae S288C UGP1, YHL012W; Escherichia coli K-12 galF, galU; Arabidopsis thaliana GLCNAC1PUT2, UGP1, UGP2, UGP3; Bacillus subtilis subsp. subtilis str. 168 gtaB, yngB, ytdA]: CTP + alpha-D-glucose 1-phosphate = diphosphate + CDP-glucose
   note: natural substrates
   ids: KEGG R00956; MetaCyc 2.7.7.33-RXN; SABIO-RK 1269; BRENDA BR47879
- apiose 1-reductase (EC 1.1.1.114); inositol 2-dehydrogenase (EC 1.1.1.18) [Bacillus subtilis subsp. subtilis str. 168 iolG]: myo-inositol + NAD+ = 2,4,6/3,5-pentahydroxycyclohexanone + NADH + H+
   note: natural substrates
   ids: KEGG R01183; MetaCyc MYO-INOSITOL-2-DEHYDROGENASE-RXN; SABIO-RK 1420; BRENDA BR36703,BS187060
- scyllo-inosamine-4-phosphate amidinotransferase (EC 2.1.4.2): L-arginine + 1-amino-1-deoxy-scyllo-inositol 4-phosphate = L-ornithine + 1-guanidino-1-deoxy-scyllo-inositol 4-phosphate
   note: natural substrates
   ids: KEGG R03477; MetaCyc 2.1.4.2-RXN; BRENDA BR43956
- no enzyme assigned: N1-Amidinostreptamine 6-phosphate + L-Arginine <=> Streptidine 6-phosphate + L-Ornithine
   note: StrB1/2; natural substrates
   ids: KEGG R05547; MetaCyc RXN-11099
- glutamine-scyllo-inositol transaminase (EC 2.6.1.50): L-glutamine + 2,4,6/3,5-pentahydroxycyclohexanone = 2-oxoglutaramate + 1-amino-1-deoxy-scyllo-inositol
   note: natural substrates
   ids: KEGG R02781; MetaCyc 2.6.1.50-RXN; BRENDA BR47697,BS356684
- 1D-1-guanidino-3-amino-1,3-dideoxy-scyllo-inositol transaminase (EC 2.6.1.56): 1D-1-guanidino-3-amino-1,3-dideoxy-scyllo-inositol + pyruvate = 1D-1-guanidino-1-deoxy-3-dehydro-scyllo-inositol + L-alanine
   note: natural substrates
   ids: KEGG R03502; MetaCyc 2.6.1.56-RXN; BRENDA BR47700
- no enzyme assigned; scyllo-inosamine 4-kinase (EC 2.7.1.65);  (EC 2.7.1): ATP + 1D-1-guanidino-3-amino-1,3-dideoxy-scyllo-inositol = 1D-1-guanidino-3-amino-1,3-dideoxy-scyllo-inositol 6-phosphate + ADP
   note: enzyme not yet characterized; Evidence for this reaction is described in |CITS: [11976115] [6076630]|.; natural substrates
   ids: KEGG R08844; MetaCyc RXN-11098; BRENDA BS353498
- no enzyme assigned: dTDP-L-rhamnose <=> dTDP-L-dihydrostreptose
   note: The conversion of |FRAME: DTDP-RHAMNOSE| to |FRAME: DTDP-L-DIHYDROSTREPTOSE| remains uncharacterized (in |CITS: [17390001]|).; natural substrates
   ids: KEGG R05516; MetaCyc RXN-9467
- no enzyme assigned: 1-guanidino-1-deoxy-scyllo-inositol + oxidized electron carrier = D-1-guanidino-1-deoxy-3-dehydro-scyllo-inositol + reduced two electron carrier
   note: The complete equation for this dehydrogenation reaction is not known.  Evidence for this reaction is described in |CITS: [11976115] [6076630]|.; natural substrates, generic
   ids: MetaCyc RXN-11097
- no enzyme assigned: dihydrostreptomycin 6-phosphate + oxidized electron carrier = streptomycin 6-phosphate + reduced two electron carrier
   note: natural substrates, generic
   ids: MetaCyc RXN-9471
- no enzyme assigned: CDP-alpha-D-glucose = CDP-N-methyl-L-glucosamine
   note: natural substrates
   ids: MetaCyc RXN-9469
- no enzyme assigned: O-1,4-alpha-L-dihydrostreptosyl-streptidine 6-phosphate + CDP-N-methyl-L-glucosamine = H+ + dihydrostreptomycin 6-phosphate + CDP
   note: natural substrates
   ids: MetaCyc RXN-9470
- guanidinodeoxy-scyllo-inositol-4-phosphatase (EC 3.1.3.40): 1-guanidino-1-deoxy-scyllo-inositol 4-phosphate + H2O = 1-guanidino-1-deoxy-scyllo-inositol + phosphate
   note: natural substrates
   ids: KEGG R03496; MetaCyc 3.1.3.40-RXN; BRENDA BR10690
- dTDP-dihydrostreptose-streptidine-6-phosphate dihydrostreptosyltransferase (EC 2.4.2.27): dTDP-L-dihydrostreptose + streptidine 6-phosphate = dTDP + O-(1->4)-alpha-L-dihydrostreptosyl-streptidine 6-phosphate
   note: natural substrates
   ids: KEGG R04222; MetaCyc 2.4.2.27-RXN; BRENDA BR47488
- scyllo-inosamine 4-kinase (EC 2.7.1.65): ATP + 1-amino-1-deoxy-scyllo-inositol = ADP + 1-amino-1-deoxy-scyllo-inositol 4-phosphate
   note: natural substrates
   ids: KEGG R03384; MetaCyc SCYLLO-INOSAMINE-KINASE-RXN; BRENDA BR47386
- streptomycin-6-phosphatase (EC 3.1.3.39): streptomycin 6-phosphate + H2O = streptomycin + phosphate
   note: natural substrates
   ids: KEGG R02228; MetaCyc STREPTOMYCIN-6-PHOSPHATASE-RXN; BRENDA BR15941
- streptomycin 6-kinase (EC 2.7.1.72): ATP + streptomycin = ADP + streptomycin 6-phosphate
   note: natural substrates
   ids: KEGG R02225; MetaCyc STREPTOMYCIN-6-KINASE-RXN; BRENDA BR47799
Gene names in square brackets are Swiss-Prot proteins with that EC number.